Organism: Bacillus cereus (strain ATCC 10987 / NRS 248)

Member: 7-cyano-7-deazaguanine synthase, gene queC (BCE_1458), UniProt Q73BG0, EC 6.3.4.20
  7-carboxy-7-carbaguanine + NH4(+) + 2 ATP => 7-cyano-7-carbaguanine + 2 AMP + 2 diphosphate + 2 H(+) [RHEA:27982]
  7-carboxy-7-carbaguanine + ATP + H(+) => 7-carboxyadenylyl-7-carbaguanine + diphosphate [RHEA:85175]
  7-carboxyadenylyl-7-carbaguanine + NH4(+) => 7-amido-7-carbaguanine + AMP + 2 H(+) [RHEA:85179]
  7-amido-7-carbaguanine + ATP => 7-iminomethyladenylyl-7-carbaguanine + diphosphate [RHEA:85183]
  7-iminomethyladenylyl-7-carbaguanine => 7-cyano-7-carbaguanine + AMP + H(+) [RHEA:85187]
  Cofactors: Zn(2+)
  Evidence for the pathway: by sequence model

Pathway: 7-cyano-7-deazaguanine biosynthesis (purine metabolism) in Bacillus cereus (strain ATCC 10987 / NRS 248).
